Organism: Desulfitobacterium hafniense (strain DSM 10664 / DCB-2)

Member: Phosphomethylpyrimidine synthase, gene thiC (Dhaf_2518), UniProt B8FUD2, EC 4.1.99.17
  5-amino-1-(5-phospho-beta-D-ribosyl)imidazole + S-adenosyl-L-methionine = 4-amino-2-methyl-5-(phosphooxymethyl)pyrimidine + CO + 5'-deoxyadenosine + formate + L-methionine + 3 H(+) [RHEA:24840]
  Cofactors: [4Fe-4S] cluster
  Function: Catalyzes the synthesis of the hydroxymethylpyrimidine phosphate (HMP-P) moiety of thiamine from aminoimidazole ribotide (AIR) in a radical S-adenosyl-L-methionine (SAM)-dependent reaction.
  Evidence for the pathway: by sequence model

Sub-pathway: 4-methyl-5-(2-phosphoethyl)-thiazole from 5-(2-hydroxyethyl)-4-methylthiazole
Step 1 of 1: Hydroxyethylthiazole kinase, gene thiM (Dhaf_2519), UniProt B8FUD3, EC 2.7.1.50
  5-(2-hydroxyethyl)-4-methylthiazole + ATP = 4-methyl-5-(2-phosphooxyethyl)-thiazole + ADP + H(+) [RHEA:24212]
  Cofactors: Mg(2+)
  Evidence for the pathway: by sequence model

Sub-pathway: thiamine phosphate from 4-amino-2-methyl-5-diphosphomethylpyrimidine and 4-methyl-5-(2-phosphoethyl)-thiazole
Step 1 of 1: Thiamine-phosphate synthase, gene thiE (Dhaf_2520), UniProt B8FUD4, EC 2.5.1.3
  2-[(2R,5Z)-2-carboxy-4-methylthiazol-5(2H)-ylidene]ethyl phosphate + 4-amino-2-methyl-5-(diphosphooxymethyl)pyrimidine + 2 H(+) = thiamine phosphate + CO2 + diphosphate [RHEA:47844]
  2-(2-carboxy-4-methylthiazol-5-yl)ethyl phosphate + 4-amino-2-methyl-5-(diphosphooxymethyl)pyrimidine + 2 H(+) = thiamine phosphate + CO2 + diphosphate [RHEA:47848]
  4-methyl-5-(2-phosphooxyethyl)-thiazole + 4-amino-2-methyl-5-(diphosphooxymethyl)pyrimidine + H(+) = thiamine phosphate + diphosphate [RHEA:22328]
  Cofactors: Mg(2+)
  Evidence for the pathway: by sequence model

Pathway: thiamine diphosphate biosynthesis (cofactor biosynthesis) in Desulfitobacterium hafniense (strain DSM 10664 / DCB-2).
